Text mining of the figure suggests these Homo sapiens genes: PKD1, NOTCH1, CDH1, CDH2, MMP2

Caption: CEP-mediated suppression of metastasis and angiogenesis through coordinated intracellular signaling. Cepharanthine (CEP) elevates Rap1-GTP levels, which in turn inhibits PKD1 and integrin α5 signaling; this shift upregulates E-cadherin and downregulates N-cadherin and Snail to block epithelial-mesenchymal transition (EMT) and preserve extracellular matrix integrity. Simultaneously, CEP induces GRP78-dependent endoplasmic reticulum (ER) stress, leading to downregulation of Notch1 and its downstream targets MMP-2/9 and TGF-β, further stabilizing the matrix. In parallel, CEP prevents NF-κB from entering the nucleus, thereby reducing VEGF and IL-8 expression and inhibiting angiogenic sprouting. Together, these pathways converge to impede both metastatic dissemination and neovascularization. (Created with BioRender.com)
Paper: Anticancer Effects of Cepharanthine: an Updated Minireview. Pei-Yin Yang, et al. J Cancer. 2026;17(5). PMC13189844, F4
Pathway figure: CEP-mediated suppression of metastasis and angiogenesis through coordinated intracellular signaling
